Target: SGT1 assembly cochaperone of MIS12 kinetochore complex
Class: protein
Family: Kinetochore proteins
Genes: human SUGT1; mouse Sugt1; rat Sugt1

Ligands:
Notoginsenoside-Fa (binding; pKd 4.3; human)